xylan degradation locus of Prevotella sp. PROD (PUL0620)
========================================================

Experimentally studied polysaccharide utilization locus (dbCAN-PUL).
Substrate: xylan
Direction: degradation
Organism: Prevotella sp. PROD
Genome: JABKKE010000016.1, 24466-52842
Loci: HPS55_09945-HPS55_09990
Evidence: RNA-Seq
PMID: 33113351
CAZyme families: GH128,GH51_2|GH43_19
Paper: Distinct Polysaccharide Utilization Determines Interspecies Competition between Intestinal Prevotella spp. 33113351, Cell Host Microbe. 2020 Dec 9;28(6):838-852.e6. doi: 10.1016/j.chom.2020.09.012. Epub 2020 Oct 27.

Prevotella spp. are a dominant bacterial genus within the human gut. Multiple Prevotella spp. co-exist in some individuals, particularly those consuming plant-based diets. Additionally, Prevotella spp. exhibit variability in the utilization of diverse complex carbohydrates. To investigate the relationship between Prevotella competition and diet, we isolated Prevotella species from the mouse gut, analyzed their genomes and transcriptomes in vivo, and performed competition experiments between species in mice. Diverse dominant Prevotella species compete for similar metabolic niches in vivo, which is linked to the upregulation of specific polysaccharide utilization loci (PULs). Complex plant-derived polysaccharides are required for Prevotella spp. expansion, with arabinoxylans having a prominent impact on species abundance. The most dominant Prevotella species encodes a specific tandem-repeat trsusC/D PUL that enables arabinoxylan utilization and is conserved in human Prevotella copri strains, particularly among those consuming a vegan diet. These findings suggest that efficient (arabino)xylan-utilization is a factor contributing to Prevotella dominance.

Genes in order:

HPS55_09945, 1-3660 (+): CAZyme, GH128
HPS55_09950, 4473-4709 (+): hypothetical protein
HPS55_09955, 5110-8640 (+): hypothetical protein
HPS55_09960, 8781-13073 (+): CAZyme, GH51_2 + GH43_19
HPS55_09965, 13118-15775 (+): hypothetical protein
HPS55_09970, 15785-19153 (+): transporter, TC 1.B.14.6.1
HPS55_09975, 19186-21009 (+): RagB/SusD family nutrient uptake outer membrane protein
HPS55_09980, 21059-23149 (+): fasciclin
HPS55_09985, 23321-25099 (+): beta-Ig-H3/fasciclin
HPS55_09990, 25135-28377 (+): SusC/RagA family TonB-linked outer membrane protein